Regulon: TsrR regulon
Organism: Shewanella halifaxensis HAW-EB4
Source: RegPrecise 3
Regulator type: Transcription factor
Size: 25 genes in 3 operons
Method: comparative genomics reconstruction; positions are relative to the first gene's start codon
Biological process: Thiosulfate reduction
Effector: Thiosulfate
Regulator family: [Other]
Regulator locus tag: Shal_0577, Shal_0561
Regulog: TsrR - Shewanellaceae

Regulated operons:
- tsrA-tsrB-tsrC-tsrD-tsrE-tsrF-tsrG-tsrH-tsrI-tsrY-tsrR. Site: ATCCTTTTAGATGTCAAAAGGT at -263 (score 5.5). Genes: tsrA (Shal_0551): Predicted thiosulfate respiratory reductase, cytochrome c-552/4 subunit TsrA; tsrB (Shal_0552): Predicted thiosulfate respiratory reductase, rhodanese domain protein TsrB; tsrC (Shal_0553): Predicted thiosulfate respiratory reductase maturation protein TsrC, peptidyl-prolyl cis-trans isomerase; tsrD (Shal_0554): Predicted thiosulfate respiratory reductase maturation protein TsrD, cytochrome c-type heme lyase; tsrE (Shal_0555): Predicted thiosulfate respiratory reductase, 4Fe-4S protein TsrE; tsrF (Shal_0556): Predicted thiosulfate respiratory reductase, integral transmembrane protein TsrF; tsrG (Shal_0557): Predicted thiosulfate respiratory reductase maturation protein, outer-membrane lipoprotein TsrG; tsrH (Shal_0558): Predicted thiosulfate respiratory reductase maturation protein TsrH; tsrI (Shal_0559): Predicted thiosulfate respiratory reductasematuration protein TsrI (ATPase); tsrY (Shal_0560): Predicted thiosulfate respiratory reductase maturation transmembrane protein TsrJ; tsrR (Shal_0561): Predicted transcriptional regulator, winged HTH domain.
- tsrA-tsrB-tsrC-tsrD-tsrE-tsrF-tsrG-tsrH-tsrI-tsrY-tsrR. Sites: CTTTTTTGCGATTCAAAAAACG at -287 (score 4.7); TGATTTTTATATCTAAAAAGAT at -257 (score 6). Genes: tsrA (Shal_0567): Predicted thiosulfate respiratory reductase, cytochrome c-552/4 subunit TsrA; tsrB (Shal_0568): Predicted thiosulfate respiratory reductase, rhodanese domain protein TsrB; tsrC (Shal_0569): Predicted thiosulfate respiratory reductase maturation protein TsrC, peptidyl-prolyl cis-trans isomerase; tsrD (Shal_0570): Predicted thiosulfate respiratory reductase maturation protein TsrD, cytochrome c-type heme lyase; tsrE (Shal_0571): Predicted thiosulfate respiratory reductase, 4Fe-4S protein TsrE; tsrF (Shal_0572): Predicted thiosulfate respiratory reductase, integral transmembrane protein TsrF; tsrG (Shal_0573): Predicted thiosulfate respiratory reductase maturation protein, outer-membrane lipoprotein TsrG; tsrH (Shal_0574): Predicted thiosulfate respiratory reductase maturation protein TsrH; tsrI (Shal_0575): Predicted thiosulfate respiratory reductasematuration protein TsrI (ATPase); tsrY (Shal_0576): Predicted thiosulfate respiratory reductase maturation transmembrane protein TsrJ; tsrR (Shal_0577): Predicted transcriptional regulator, winged HTH domain.
- ccmF-2-ccmL-ccmH. Site: ACCTTTTGACATCTAAAAGGAT at -314 (score 5.5). Genes: ccmF-2 (Shal_0550): Cytochrome c heme lyase subunit CcmF; ccmL (Shal_0549): Cytochrome c heme lyase subunit CcmL; ccmH (Shal_0548): Thioredoxin.
